MED8 (mediator complex subunit 8)
Signalling relations curated in SPIKE. Organism: Homo sapiens.

- Interacts with: ELOB (Y2H) [PMID 17145710]; ELOC (Y2H) [PMID 17145710]; SNTA1 (IP) [PMID 16169070]; MED10 (Y2H) [PMID 17145710]; THRA (Y2H) [PMID 17145710]; PEX14 (IP) [PMID 16169070]; MED14 (Y2H) [PMID 17145710]; MED29 (Y2H) [PMID 17145710]; RBX1 (Y2H) [PMID 17145710]; PHYHIP (IP) [PMID 16169070]; UBALD1 (Y2H) [PMID 17145710]; MED9 (Y2H) [PMID 17145710]; HSPB3 (IP) [PMID 16169070]; MED26 (Y2H) [PMID 17145710]; MED19 (Y2H) [PMID 17145710]; ARRB2 (IP) [PMID 16169070]; CDK19 (Y2H) [PMID 17145710]